Reaction class: N1a-N1y:*+*-C1x+C1x:C1y-C1y
KEGG reaction class RC02267 (atom-type changes at the reaction centre, the different atoms and the matched atoms)

Substrate-product pairs
* NPC / Irinotecan

Reactions
* Irinotecan + 2 [Reduced NADPH---hemoprotein reductase] + 2 Oxygen <=> NPC + Glutaral + 2 [Oxidized NADPH---hemoprotein reductase] + 2 H2O (R08257)
